20-oxoferruginol (cpd48356) in ModelSEED biochemistry

formula C20H28O2, charge 0, mass 300.44; SMILES CC(C)c1cc2c(cc1O)[C@@]1(C=O)CCCC(C)(C)[C@@H]1CC2; InChIKey YPWYNONCSGZEQQ-ICSRJNTNSA-N

MetaCyc CPD-23299

Formed in:
- O2 + Reduced flavin + pisiferol <=> 2 H2O + H+ + Flavin + 20-oxoferruginol (rxn60054)
Consumed in:
- O2 + Reduced flavin + 20-oxoferruginol <=> H2O + 2 H+ + Pisiferic acid + Flavin (rxn57106)